Cancer-associated fibroblasts crosstalk with extracellular matrix
Cancer-associated fibroblasts: heterogeneity, tumorigenicity and therapeutic targets. Keke Lv, et al. Mol Biomed. 2024 Dec;5(NA). PMC11649616, F3

Cancer-associated fibroblasts crosstalk with extracellular matrix.Cancer-associated fibroblasts (CAFs) affect the deposition and degradation of extracellular matrix (ECM) and promote tumor growth by affecting the ECM. CAFs promote the degradation of the ECM through the secretion of metalloproteinases (MMPs) leading to the release of various growth factors from the ECM to activate the growth signaling pathway of cancer cells. At the same time, the changes in ECM counteract the CAFs and tumor cells. The main manifestations are: (a) the hard ECM triggers the release of Twist from CAFs, prompting CAFs to secrete type VI collagen fibers single chain, which exacerbates the hardness of ECM. (b) the hard ECM triggers Twist in cancer cells, which triggers epithelial-mesenchymal transition (EMT) and promotes metastasis. In addition, collagen fibers of ECM inhibited the Hippo pathway by connecting with integrins of CAFs, and up-regulated YAP expression to activate growth signaling and promote cell proliferation

Candidate Homo sapiens genes, from OCR of the figure and alias matching: SMAD4, SMAD2, SMAD3, G3BP2, PDK1, MST1, LATS2, LATS1, MYC
